One subsystem of Ankrah2021 - Genome scale metabolic model of Drosophila gut microbe Lactobacillus brevis (BioModels MODEL2002040005), a genome-scale metabolic model of Levilactobacillus brevis: 13 reactions and 21 genes.

reaction | equation | compartment | EC | gene rule | PMID
Phosphoglucomutase | D-Glucose 1-phosphate <=> D-Glucose 6-phosphate | cytoplasm | 5.4.2.6, 5.4.2.2 | LbDm2_1460 or LbDm2_1271 or LbDm2_1271 | -
Glucose-6-phosphate isomerase | D-Glucose 6-phosphate <=> D-Fructose 6-phosphate | cytoplasm | 5.3.1.9 | LbDm2_0619 | -
Glucose 6 phosphate isomerase | D-Glucose 6-phosphate <=> beta-D-Glucose 6-phosphate | cytoplasm | 5.3.1.9 | LbDm2_0619 | -
Fructose-bisphosphate aldolase | D-Fructose 1,6-bisphosphate <=> Dihydroxyacetone phosphate + Glyceraldehyde 3-phosphate | cytoplasm | 4.1.2.13 | - | -
Phosphoglycerate kinase | 3-Phospho-D-glyceroyl phosphate + ADP <=> 3-Phospho-D-glycerate + ATP | cytoplasm | 2.7.2.3 | LbDm2_0555 | -
Phosphoglycerate mutase | 3-Phospho-D-glycerate <=> D-Glycerate 2-phosphate | cytoplasm | 5.4.2.11 | LbDm2_2120 or LbDm2_0017 or LbDm2_1366 or LbDm2_1316 or LbDm2_2576 or LbDm2_1366 or LbDm2_1316 or LbDm2_1597 or LbDm2_0466 | -
Enolase | D-Glycerate 2-phosphate <=> H2O + Phosphoenolpyruvate | cytoplasm | 4.2.1.11 | LbDm2_0557 or LbDm2_0557 or LbDm2_0557 | -
Pyruvate kinase | ADP + H+ + Phosphoenolpyruvate => ATP + Pyruvate | cytoplasm | 2.7.1.40 | LbDm2_0105 | -
Alcohol dehydrogenase (ethanol) | Ethanol + Nicotinamide adenine dinucleotide <=> Acetaldehyde + H+ + Nicotinamide adenine dinucleotide - reduced | cytoplasm | 1.1.1.1, 1.1.1.71, 1.2.1.10 | LbDm2_2095 or LbDm2_0232 or LbDm2_2095 or LbDm2_0232 or LbDm2_1855 | -
Aldehyde dehydrogenase (acetaldehyde, NAD) | Acetaldehyde + H2O + Nicotinamide adenine dinucleotide => Acetate + 2 H+ + Nicotinamide adenine dinucleotide - reduced | cytoplasm | 1.2.1.3 | LbDm2_2069 | -
Aldose 1 epimerase | alpha-D galactose => D-Galactose | cytoplasm | 5.1.3.3 | LbDm2_1461 or LbDm2_1461 or LbDm2_0967 | -
PGGH | 6-Phospho-beta-D-glucosyl-(1,4)-D-glucose + H2O => D-Glucose 6-phosphate + D-Glucose | cytoplasm | 3.2.1.86 | LbDm2_2315 or LbDm2_2315 or LbDm2_2315 or LbDm2_2315 | - Closed in the default model.
Hexokinase (D-glucose:ATP) | ATP + D-Glucose => ADP + D-Glucose 6-phosphate + H+ | cytoplasm | 2.7.1.2 | LbDm2_0362 | -

Subsystem: Glycolysis/gluconeogenesis